# protein NrfD
KEGG ortholog K04015
Symbol: nrfD

[Functional classification]
- KEGG Orthology (KO) > Not Included in Pathway or Brite > Unclassified: metabolism > Energy metabolism

[Genes in model organisms]
- Escherichia coli K-12 MG1655: nrfD

[Cross-references]
- COG: COG3301

[References]
- Hussain H et al. A seven-gene operon essential for formate-dependent nitrite reduction to ammonia by enteric bacteria. Mol Microbiol 12:153-63 (1994) PMID:8057835
